EC 4.2.1.147: 5,6,7,8-tetrahydromethanopterin hydro-lyase (BRENDA)
Reaction: 5,6,7,8-tetrahydromethanopterin + formaldehyde = 5,10-methylenetetrahydromethanopterin + H2O
Class: Lyases > Carbon-oxygen lyases > Hydro-lyases
Synonyms: FAE, formaldehyde-activating enzyme
BRENDA pathways: methanogenesis from CO2
KEGG pathways: Methane metabolism; Microbial metabolism in diverse environments
MetaCyc pathways: formaldehyde oxidation VI (H4MPT pathway)

Protein in Methylorubrum extorquens: fae (Q9FA38) [Vorholt 2000, Acharya 2005]
Natural substrates and products in Methylorubrum extorquens: 5,6,7,8-tetrahydromethanopterin + formaldehyde -> 5,10-methylenetetrahydromethanopterin + H2O [Vorholt 2000, Acharya 2005]
Substrates and products in Methylorubrum extorquens: 5,6,7,8-tetrahydromethanopterin + formaldehyde -> 5,10-methylenetetrahydromethanopterin + H2O (the reaction also proceeds spontaneously, but at a lower rate than that of the enzyme-catalyzed reaction) [Vorholt 2000]
Cofactors in Methylorubrum extorquens: tetrahydromethanopterin (dependent on) [Acharya 2005]
Metals and ions in Methylorubrum extorquens: Mg2+ (stimulates activity, Ka: 4 mM) [Vorholt 2000]
KM in Methylorubrum extorquens: 0.2 mM for formaldehyde (30°C, pH 8.0) [Vorholt 2000]; 1 mM for 5,6,7,8-tetrahydromethanopterin (30°C, pH 8.0) [Vorholt 2000]
Specific activity in Methylorubrum extorquens: 20.2 µmol/min/mg (30°C, pH 8.0) [Vorholt 2000]
Function in Methylorubrum extorquens: malfunction (mutants of Methylobacterium extorquens AM1 defective in Fae are able to grow on succinate but not on methanol and are much more sensitive toward methanol and formaldehyde) [Vorholt 2000]; physiological function (the enzyme is required for growth on methanol) [Vorholt 2000]; physiological function (formaldehyde-activating enzyme is essential for energy metabolism and formaldehyde detoxification) [Acharya 2005]
Localisation in Methylorubrum extorquens: cytoplasm (one of the major proteins in the cytoplasm) [Vorholt 2000]
Subunits in Methylorubrum extorquens: homotrimer (3 * 18000, SDS-PAGE) [Vorholt 2000]; homopentamer (x-ray crystallography) [Acharya 2005]
Molecular weight in Methylorubrum extorquens: 18000 Da (3 * 18000, SDS-PAGE) [Vorholt 2000]; 60000 Da (gel filtration) [Vorholt 2000]
pH optimum in Methylorubrum extorquens: 8 (assay at) [Vorholt 2000]
Temperature optimum in Methylorubrum extorquens: 30 °C (assay at) [Vorholt 2000]
Crystal structure in Methylorubrum extorquens: non-labeled and selenomethionine-labeled enzyme, hanging drop vapor diffusion method, using 0.2 M calcium chloride hydrate, 0.1 M sodium acetate hydrate, pH 4.6, and 10-20% (v/v) isopropanol [Acharya 2005]
Cloning in Methylorubrum extorquens: expressed in Escherichia coli BL21(DE3) pLysS cells [Acharya 2005]
Names used in Methylorubrum extorquens: formaldehyde-activating enzyme [Vorholt 2000, Acharya 2005]; FAE [Acharya 2005]

Protein in Methylorubrum extorquens ATCC 14718 / DSM 1338 / JCM 2805 / NCIMB 9133 / AM1: fae (Q9FA38) [Vorholt 2000, Acharya 2005]
Natural substrates and products in Methylorubrum extorquens ATCC 14718 / DSM 1338 / JCM 2805 / NCIMB 9133 / AM1: 5,6,7,8-tetrahydromethanopterin + formaldehyde -> 5,10-methylenetetrahydromethanopterin + H2O [Vorholt 2000, Acharya 2005]
Substrates and products in Methylorubrum extorquens ATCC 14718 / DSM 1338 / JCM 2805 / NCIMB 9133 / AM1: 5,6,7,8-tetrahydromethanopterin + formaldehyde -> 5,10-methylenetetrahydromethanopterin + H2O (the reaction also proceeds spontaneously, but at a lower rate than that of the enzyme-catalyzed reaction) [Vorholt 2000]

References:
[Vorholt 2000] Vorholt, J.A.; Marx, C.J.; Lidstrom, M.E.; Thauer, R.K. Novel formaldehyde-activating enzyme in Methylobacterium extorquens AM1 required for growth on methanol (2000), J. Bacteriol., 182, 6645-6650.
[Acharya 2005] Acharya, P.; Goenrich, M.; Hagemeier, C.H.; Demmer, U.; Vorholt, J.A.; Thauer, R.K.; Ermler, U. How an enzyme binds the C1 carrier tetrahydromethanopterin. Structure of the tetrahydromethanopterin-dependent formaldehyde-activating enzyme (Fae) from Methylobacterium extorquens AM1 (2005), J. Biol. Chem., 280, 13712-13719.